rnmV-ksgA
Bacillus subtilis 168, DBTBS 4.1

Genes
Genes Synonyms Direction Genome position Function COG ID
rnmV yabF + 50087..50647 COG1658L
ksgA
+ 50640..51518 COG0030J

Operon evidence: Northern blotting
Reference: Condon C, et al. (2001), BSORF

Promoters

No Data

Terminator

Terminator sequence Absolute position Position from stop codon Free energy [kcal/mol] Downstream of
ATAAAGCCCTTTTCTAAAAGGGCTTTTTGTTTTGCGCA
     >>>>>>>    <<<<<<<
51507..51524
-11..6
-10.4
ksgA
